Quercetin (cpd00313) in ModelSEED biochemistry

formula C15H10O7, charge 0, mass 301.0; SMILES O=c1c(O)c(-c2ccc(O)c(O)c2)oc2cc(O)cc(O)c12; InChIKey REFJWTPEDVJJIY-UHFFFAOYSA-N

Synonyms: 2-(3,4-dihydroxyphenyl)-3,5-dihydroxy-4-oxo-4-chromen-7-olate; 3,3',4,5,7-Pentahydroxyflavone; 3,5,7,3',4'-Pentahydroxyflavone; 3,5,7,3',4'-pentahydroflavone; 3,5,7,3',4'-pentahydroxyflavone; quercetin anion

KEGG C00389; MetaCyc CPD-520; ChEBI 57694; BiGG quc

Formed in:
- Adenosine 3-5-bisphosphate + 2 H+ + Quercetin 3-sulfate => 3-phosphoadenylylsulfate + Quercetin (rxn01558, EC 2.8.2.25)
- O2 + 2-Oxoglutarate + Taxifolin => H2O + CO2 + Succinate + Quercetin (rxn01559, EC 1.14.11.23)
- NADPH + O2 + 2 H+ + Luteolin => H2O + NADP + Quercetin (rxn04393, EC 1.14.13.21)
- Quercetin [inside] <=> Quercetin [outside] (rxn32919)
- NADPH + O2 + 2 H+ + Kaempferol => H2O + NADP + Quercetin (rxn39731)
- H2O + H+ + glucosyl 3-quercetin <=> D-Glucose + Quercetin (rxn40751)
- O2 + Tamarixetin + Reduced flavin <=> H2O + Formaldehyde + Quercetin + Flavin (rxn43359)
- O2 + Kaempferol + Reduced flavin <=> H2O + Quercetin + Flavin (rxn44904)
- H2O + H+ + quercetin 4'-O-glucoside <=> D-Glucose + Quercetin (rxn46972)
- O2 + Kaempferol + reduced [NADPH--hemoprotein reductase] <=> H2O + H+ + Quercetin + oxidized [NADPH--hemoprotein reductase] (rxn54993)
- H2O + H+ + quercetin 4'-O-glucoside <=> beta-D-Glucose + Quercetin (rxn56756)
- H2O + H+ + glucosyl 3-quercetin <=> beta-D-Glucose + Quercetin (rxn56758)
Consumed in:
- O2 + Quercetin => CO + 2-Protocatechoylphloroglucinolcarboxylate (rxn01555, EC 1.13.11.24)
- S-Adenosyl-L-methionine + Quercetin <=> S-Adenosyl-homocysteine + H+ + 3-O-Methylquercetin (rxn01556, EC 2.1.1.76)
- UDP-glucose + Quercetin => UDP + 2 H+ + Isotrifoliin (rxn01557, EC 2.4.1.91)
- Quercetin + L-Rhamnose => H2O + H+ + Quercitrin (rxn01760, EC 3.2.1.66)
- UDP-glucose + Quercetin <=> UDP + 2 H+ + Quercimeritrin (rxn04625, EC 2.4.1.237)
- Quercetin + beta-L-Rhamnose => H2O + H+ + Quercitrin (rxn15335, EC 3.2.1.66)
- Quercetin + alpha-L-Rhamnose => H2O + H+ + Quercitrin (rxn15336, EC 3.2.1.66)
- Quercetin + UDP-L-rhamnose => UDP + 2 H+ + Quercitrin (rxn16644, EC 2.4.1.-)
- Quercetin + UDP-GLUCOSE => UDP + 2 H+ + Isotrifoliin (rxn21123)
- Quercetin + UDP-GLUCOSE <=> UDP + 2 H+ + quercetin 4'-O-glucoside (rxn21124)
- Quercetin + Rutinose => H2O + H+ + Rutin (rxn22972, EC 3.2.1.-)
- S-Adenosyl-L-methionine + Quercetin <=> S-Adenosyl-homocysteine + 2 H+ + Isorhamnetin (rxn24726, EC 2.1.1.-)
- Quercetin + UDP-GLUCOSE => UDP + 2 H+ + Quercetin 7-O-glucoside (rxn24728, EC 2.4.1.237)
- Quercetin + UDP-L-rhamnose => UDP + 2 H+ + quercetin 3-O-rhamnoside (rxn24733, EC 2.4.1.-)
- Quercetin + UDP-GLUCOSE <=> UDP + 2 H+ + glucosyl 3-quercetin (rxn26525, EC 2.4.1.91)
- Quercetin + L-Rhamnose => H2O + H+ + quercetin 3-O-rhamnoside (rxn33476, EC 3.2.1.66)
- UDP-glucose + Quercetin <=> UDP + 2 H+ + glucosyl 3-quercetin (rxn36718, EC 2.4.1.91)
- UDP-glucose + Quercetin <=> UDP + 2 H+ + quercetin 4'-O-glucoside (rxn37030)
- UDP-glucose + Quercetin => UDP + 2 H+ + Quercetin 7-O-glucoside (rxn37929, EC 2.4.1.237)
- 3-phosphoadenylylsulfate + 2 H+ + Quercetin <=> Quercetin 3-sulfate + PAP (rxn38845, EC 2.8.2.25)
- NADPH + O2 + Quercetin => H2O + NADP + Myricetin (rxn40107)
- S-Adenosyl-L-methionine + Quercetin <=> S-Adenosyl-homocysteine + 2 H+ + Rhamnetin (rxn41435)
- NADPH + O2 + H+ + Quercetin => H2O + NADP + 3,3',4',5,7,8-Hexahydroxyflavone (rxn41496)
- O2 + Quercetin + Reduced flavin <=> H2O + 3 H+ + Quercetagetin + Flavin (rxn43633)
- Quercetin + UDP-D-galactopyranose => UDP + 2 H+ + Hyperin (rxn45587)
- O2 + Quercetin + reduced [NADPH--hemoprotein reductase] <=> H2O + H+ + Myricetin + oxidized [NADPH--hemoprotein reductase] (rxn54994)